MNXR151317: UTP:UTP-monosaccharide-1-phosphate uridylyltransferase

Reaction: UDP (MNXM1102128) + Beta-L-Arabinose 1-phosphate (MNXM1103019) = UDP-L-arabinose (MNXM738669) + phosphate (MNXM9)
Not balanced or not checked.
Compounds:
- UDP (MNXM1102128; chebi:58223), C9H11N2O12P2, charge -3, SMILES O=C1C=CN([C@@H]2O[C@H](COP(=O)([O-])OP(=O)([O-])[O-])[C@@H](O)[C@H]2O)C(=O)N1
- Beta-L-Arabinose 1-phosphate (MNXM1103019; biggM:B_ara1p)
- UDP-L-arabinose (MNXM738669; biggM:udparab)
- phosphate (MNXM9; chebi:43474), HO4P, charge -2, SMILES [H]OP(=O)([O-])[O-]
EC numbers: 2.7.7.37 (aldose-1-phosphate nucleotidyltransferase)

The same reaction in each source database:
- BiGG UMPU (UTP:UTP-monosaccharide-1-phosphate uridylyltransferase): Phosphate + UDP-L-arabinose = H+ + UDP C9H11N2O12P2 + Beta-L-Arabinose 1-phosphate
